Link among exercise, Brain-derived neurotrophic factor (BDNF) and neuroprotection
Exercise as a multitarget therapy: modulating myokines, neurotrophins, and inflammation in Parkinson’s disease. Wei-Qi Li, et al. Front Aging Neurosci. 2025;17(NA). PMC12417431, F2

The link among exercise, Brain-derived neurotrophic factor (BDNF) and neuroprotection. Exercise enhances both central and peripheral expression of BDNF, providing neuroprotection through multiple pathways

Text mining of the figure suggests these Homo sapiens genes: BDNF, FURIN, STAT3
